Pathway figure: Interaction of the cGAS-STING pathway with other DNA-sensing pathways and its role in cell survival
Paper: Research Advances in How the cGAS-STING Pathway Controls the Cellular Inflammatory Response. Dongshan Wan, et al. Front Immunol. 2020;11:615. PMC7198750, F3
Automatic matches of the figure's words to Homo sapiens gene names (unchecked): TFAM, TREX1, CGAS, APAF1, AIM2, TBK1, NLRP3, MYD88, SOCS1, IRF3, RELA

Caption: Interaction of the cGAS-STING pathway with other DNA-sensing pathways and its role in cell survival. (A) Absent in melanoma2 (AIM2) pathway and pyroptosis and necroptosis. AIM2 can be triggered by cGAMP and form an inflammasome, consequently triggering interleukin (IL)-1 production and pyroptosis. Stimulator of interferon genes (STING) trafficking to the lysosome ruptures the lysosome membrane, resulting in K+ efflux and activation of the NLRP3 inflammasome, leading to pyroptosis. Cyclic-GMP-AMP synthase (cGAS) and interferon regulatory factor 3 (IRF3) can be a target for caspase-1 cleaving. Gasdermin D can lead to K+ efflux and inhibition of cGAS. (B) Interferon gamma inducible protein 16 (IFI16). IFI16 can be transported to the cytoplasm to help to recruit STING and TANK binding kinase 1 (TBK1). IFI16 as a PYHIN family protein may form the inflammasome only in theory. (C) Toll-like receptor (TLR) pathway. TIR domain-containing adaptor-inducing IFNβ (TRIF) may be responsible for helping the dimerization of STING. STING signaling can induce suppressor of cytokine signaling 1 (SOCS1) expression, which negatively regulates MyD88 activity. (D) Apoptosis. Mitochondrial outer membrane permeabilization (MOMP) formed by BAX/BAK induced by mitochondrial stress can release oxidized mitochondrial DNA (mtDNA) and cytochrome c into the cytosol. Oxidized mtDNA is a suitable ligand for cGAS recognition and is resistant to DNaseIII (TREX1) degradation. Cytochrome c binds to apoptotic protease-activating factor 1 (APAF1) and initiates the formation of an apoptosome cooperatively with caspase-9 to activate caspase-3, which can induce apoptosis. Caspase-3 can cleave cGAS.
